# DOP1A-MON2, golgi-endosome traffic complex
Type: complex
Organism: Homo sapiens
Identifier: SIGNOR-C719
Members: DOP1A, MON2

Curated causal relations that act on it:
1. phosphatidic acid (small molecule) up-regulates the activity of DOP1A-MON2, golgi-endosome traffic complex (complex) by binding.
  Evidence (PMID 31324770; Homo sapiens): Here, we find that Dopey1 and Mon2 assemble into a complex and localize to the Golgi, endolysosome and endoplasmic reticulum exit site. The Golgi localization of Dopey1 and Mon2 requires their binding to phosphatidylinositol-4-phosphate and phosphatidic acid, respectively, two lipids known for the biogenesis of membrane carriers and the specification of organelle identities. The N-terminus of Dopey1 further interacts with kinesin-1, a plus-end or centrifugal-direction microtubule motor. Dopey1-Mon2 complex functions as a dual-lipid-regulated cargo-adaptor to recruit kinesin-1 to secretory and endocytic organelles or membrane carriers for centrifugally biased bidirectional transport.
2. phosphatidylinositol 4-phosphate (small molecule) up-regulates the activity of DOP1A-MON2, golgi-endosome traffic complex (complex) by binding.
  Evidence (PMID 31324770; Homo sapiens): Here, we find that Dopey1 and Mon2 assemble into a complex and localize to the Golgi, endolysosome and endoplasmic reticulum exit site. The Golgi localization of Dopey1 and Mon2 requires their binding to phosphatidylinositol-4-phosphate and phosphatidic acid, respectively, two lipids known for the biogenesis of membrane carriers and the specification of organelle identities. The N-terminus of Dopey1 further interacts with kinesin-1, a plus-end or centrifugal-direction microtubule motor. Dopey1-Mon2 complex functions as a dual-lipid-regulated cargo-adaptor to recruit kinesin-1 to secretory and endocytic organelles or membrane carriers for centrifugally biased bidirectional transport.
3. DOP1A (Protein DOP1A) is a component of DOP1A-MON2, golgi-endosome traffic complex (complex).
  Evidence (PMID 31324769; Homo sapiens): Here, we find that Dopey1 and Mon2 assemble into a complex and localize to the Golgi, endolysosome and endoplasmic reticulum exit site. The Golgi localization of Dopey1 and Mon2 requires their binding to phosphatidylinositol-4-phosphate and phosphatidic acid, respectively, two lipids known for the biogenesis of membrane carriers and the specification of organelle identities. The N-terminus of Dopey1 further interacts with kinesin-1, a plus-end or centrifugal-direction microtubule motor. Dopey1-Mon2 complex functions as a dual-lipid-regulated cargo-adaptor to recruit kinesin-1 to secretory and endocytic organelles or membrane carriers for centrifugally biased bidirectional transport.
4. MON2 (Protein MON2 homolog) is a component of DOP1A-MON2, golgi-endosome traffic complex (complex).
  Evidence (PMID 31324770; Homo sapiens): Here, we find that Dopey1 and Mon2 assemble into a complex and localize to the Golgi, endolysosome and endoplasmic reticulum exit site. The Golgi localization of Dopey1 and Mon2 requires their binding to phosphatidylinositol-4-phosphate and phosphatidic acid, respectively, two lipids known for the biogenesis of membrane carriers and the specification of organelle identities. The N-terminus of Dopey1 further interacts with kinesin-1, a plus-end or centrifugal-direction microtubule motor. Dopey1-Mon2 complex functions as a dual-lipid-regulated cargo-adaptor to recruit kinesin-1 to secretory and endocytic organelles or membrane carriers for centrifugally biased bidirectional transport.